EC 2.4.1.248: cycloisomaltooligosaccharide glucanotransferase

Class: Transferases (EC 2.-.-.-) > Glycosyltransferases (EC 2.4.-.-) > Hexosyltransferases (EC 2.4.1.-)
Reaction catalysed:
- cyclizes part of a (1->6)-alpha-D-glucan chain by formation of a (1->6)-alpha-D-glucosidic bond
Comments:
- Specific for (1->6)-alpha-D-glucans (dextrans) and, unlike cyclomaltodextrin glucanotransferase (EC 2.4.1.19), without activity toward (1->4)-alpha-D-glucans, such as amylose.
- It also has no activity on oligosaccharides, such as amylopectin and pullulan, containing (1->6)-alpha-D-glucosidic linkages at branch points.
- The enzyme from Bacillus circulans T-3040 has been shown to form cycloisomalto-oligosaccharides of three sizes (7, 8 and 9 glucose units).
- It will also catalyze the disproportionation of two isomalto-oligosaccharides molecules to yield a series of isomalto-oligosachharides and the addition of D-glucose to cycloisomalto-oligosaccharides with ring opening to form isomalto-oligosaccharides.

Swiss-Prot proteins (2 in 1 organisms):
- Niallia circulans (Bacillus circulans): P94286, cit (P70873)
